Fibroblast growth factor 23 (gene FGF23, UniProt Q9GZV9, HMDBP02741, locus 12p13.3); also called FGF-23, Fibroblast growth factor 23 C-terminal peptide, Fibroblast growth factor 23 N-terminal peptide, Phosphatonin, Tumor-derived hypophosphatemia-inducing factor

Organism: Homo sapiens
Location: Secreted
General function: Involved in growth factor activity
Specific function: Regulator of phosphate homeostasis. Inhibits renal tubular phosphate transport by reducing SLC34A1 levels. Upregulates EGR1 expression in the presence of KL. Acts directly on the parathyroid to decrease PTH secretion. Regulator of vitamin-D metabolism. Negatively regulates osteoblast differentiation and matrix mineralization
Domains: FGF (PF00167)

Associated metabolites:
Calcium

Gene Ontology:
Function: growth factor activity; binding; protein binding; receptor binding

References:
PMID 15489334, PMID 12975309, PMID 15340161, PMID 16638743, PMID 11032749, PMID 11062477, PMID 11344269, PMID 11409890, PMID 11157998, PMID 12130585, PMID 12952917, PMID 15268897, PMID 15040831, PMID 18282132, PMID 17339340, PMID 15590700